Organism: Escherichia coli K-12 MG1655
EC: 2.1.1.163, 2.1.1.201
General function: Involved in methyltransferase activity
Specific function: Methyltransferase required for the conversion of dimethylmenaquinone (DMKH2) to menaquinone (MKH2) and the conversion of 2-polyprenyl-6-methoxy-1,4-benzoquinol (DDMQH2) to 2-polyprenyl-3-methyl-6-methoxy-1,4-benzoquinol (DMQH2)

Pathways
Menaquinol biosythesis (PW001897); Secondary Metabolites: Ubiquinol biosynthesis (PW000981); Secondary Metabolites: Ubiquinol biosynthesis 2 (PW002036); Metabolic pathways (eco01100); Ubiquinone and other terpenoid-quinone biosynthesis (ec00130)

Reactions
2-Phytyl-1,4-naphthoquinone + S-Adenosylmethionine <=> Phylloquinone + S-Adenosylhomocysteine
2-Polyprenyl-6-methoxy-1,4-benzoquinone + S-Adenosylmethionine <=> 2-Polyprenyl-3-methyl-6-methoxy-1,4-benzoquinone + S-Adenosylhomocysteine
2-Octaprenyl-6-methoxy-1,4-benzoquinol + S-adenosyl-L-methionine => 2-Octaprenyl-3-methyl-6-methoxy-1,4-benzoquinol + S-Adenosylhomocysteine + Hydrogen ion

Metabolites
2-Demethylmenaquinol 8; 2-Demethylmenaquinone 8; 2-Octaprenyl-3-methyl-6-methoxy-1,4-benzoquinol; 2-Octaprenyl-6-methoxy-1,4-benzoquinol; 6-Methoxy-3-methyl-2-all-trans-octaprenyl-1,4-benzoquinol; Demethylmenaquinol; Demethylmenaquinone-7; Hydrogen ion; Menaquinol 6; Menaquinol 8; Menaquinone; S-Adenosylhomocysteine; S-Adenosylmethionine

Gene Ontology
Function: catalytic activity; methyltransferase activity; transferase activity; transferase activity, transferring one-carbon groups

References
PMID 9278503, PMID 1379743, PMID 16738553, PMID 9045837, PMID 16397293

Protein: Ubiquinone/menaquinone biosynthesis methyltransferase ubiE (ubiE, b3833, UniProt P0A887)